EC 3.2.1.48: sucrose alpha-glucosidase (BRENDA) (part 2 of 2)
Reaction: isomaltose + H2O = 2 D-glucose

Zheng, Y.; Shentu, X.; Shen, Y. Inhibition of porcine small intestinal sucrase by valienamine (2005), Chin. J. Chem. Engin., 13, 429-432.
Organisms: Sus scrofa
Natural substrates and products: sucrose + H2O -> alpha-D-glucose + D-fructose
Inhibitors (-): valienamine (an aminocyclitol, isolated from the enzymolysis broth of validamycins, configuration is similar to alpha-D-glucose, IC50 in vitro is 1.17 mM, the inhibition is pH-dependent and competitive, 80% inhibition at 2.5 mM and pH 6.6)
Ki: 0.77 mM for valienamine (pH 6.6, 37°C)
IC50: 1.17 mM for valienamine (an aminocyclitol, isolated from the enzymolysis broth of validamycins, configuration is similar to alpha-D-glucose, IC50 in vitro is 1.17 mM, the inhibition is pH-dependent and competitive, 80% inhibition at 2.5 mM and pH 6.6)
Source tissue: intestinal mucosa; small intestine
pH optimum: 6.6
Temperature optimum: 37 °C (assay at)
Purification: partially from intestinal mucosa by ammonium sulfate precipitation
Names used: sucrase

Adeola, O.; King, D.E. Developmental changes in morphometry of the small intestine and jejunal sucrase activity during the first nine weeks of postnatal growth in pigs (2006), J. Anim. Sci., 84, 112-118.
Organisms: Sus scrofa
Natural substrates and products: the enzyme activity influences the development of size and digestive capacity of the jejunum and small intestine
Localisation: brush border; membrane
Source tissue: intestinal mucosa; jejunum (evelopmental changes in morphometry of the jejunal enzyme activity during the first nine weeks of postnatal growth, overview); small intestine (developmental changes in morphometry of the small intestine enzyme activity during the first nine weeks of postnatal growth, overview)
Purification: partially from jejunal brush border membrane by diffeential centrifugation and Mg2+ precipitation
Names used: sucrase

Proepsting, M.J.; Kanapin, H.; Jacob, R.; Naim, H.Y. A phenylalanine-based folding determinant in intestinal sucrase-isomaltase that functions in the context of a quality control mechanism beyond the endoplasmic reticulum (2005), J. Cell Sci., 118, 2775-2784.
Organisms: Homo sapiens
Natural substrates and products: enzyme mutation can cause the congenital sucrase-isomaltase deficiency phenotype II, overview
Localisation: brush border; membrane; congenital enzyme deficiency results in a transport block and retention of the enzyme of the brush border enzyme in the endoplasmic reticulum/cis-Golgi intermediate compartment and the cis-Golgi, probably the quality control system is involved in retention induced by a retention signal or folding determinant, i.e. the extracellular folding motif F1093-X-F1095-X-X-X-F1099, of the temperature-sensitive Q1098P mutant enzyme
Source tissue: small intestine
Variants: F1093A/F1095A/F1099A (site-directed mutagenesis, mutation of the extracellular folding signal motif, CSID-phenotype II-like temperature-sensitive mutant enzyme which undergoes transport arrest in the endoplasmic reticulum/cis-Golgi intermediate and cis-Golgi compartments and acquires correct folding and function at reduced temperatures as a consequence of anterograde and retrograde transport between endoplasmic reticulum and cis-Golgi, overview); Q1098P (naturally occurring mutation, phenotype II of the congenital sucrase-isomaltase deficiency, CSID, the mutation generates a temperature-sensitive and activity-impaired mutant enzyme, congenital enzyme deficiency results in a transport block and retention of the enzyme of the brush border enzyme in the endoplasmic reticulum/cis-Golgi intermediate compartment and the cis-Golgi)
Cloning: expression of fluorescence-labeled wild-type and mutant enzymes in COS-1 cells
Names used: SI; sucrase-isomaltase

Karley, A.J.; Ashford, D.A.; Minto, L.M.; Pritchard, J.; Douglas, A.E. Significance of gut sucrase activity for osmoregulation in the pea aphid Acyrthosiphon pisum (2005), J. Insect Physiol., 51, 1313-1319.
Organisms: Acyrthosiphon pisum
Protein: pea aphid; pea aphid, strain UY2, collected from Pisum sativum plants and maintained on Vicia faba plants, located in the honeydew
Natural substrates and products: sucrose + H2O -> D-glucose + D-fructose; sucrose + H2O -> alpha-D-glucose + D-fructose (the enzyme is involved in osmoregulation in the gut and hemolymph of pea aphids in response to the diet, analysis of honeydew sugar composition)
Substrates and products: sucrose + H2O -> alpha-D-glucose + D-fructose
Inhibitors (-): acarbose (IC50: 0.000059 mM; in vitro and in vivo); deoxygalactonojirimycin (IC50: 71.1 mM); deoxynojirimycin (IC50: 0.034 mM)
IC50: 0.000059 mM for acarbose (IC50: 0.000059 mM); 0.034 mM for deoxynojirimycin (IC50: 0.034 mM); 71.1 mM for deoxygalactonojirimycin (IC50: 71.1 mM)
Source tissue: esophagus; gut; aphids are cultivated on diets with different sucrose levels, overview
Temperature optimum: 37 °C; 37 °C (assay at)
Names used: alpha-glucosidase; sucrase

Gu, N.; Adachi, T.; Takeda, J.; Aoki, N.; Tsujimoto, G.; Ishihara, A.; Tsuda, K.; Yasuda, K. Sucrase-isomaltase gene expression is inhibited by mutant hepatocyte nuclear factor (HNF)-1alpha and mutant HNF-1beta in Caco-2 cells (2006), J. Nutr. Sci. Vitaminol., 52, 105-112.
Organisms: Homo sapiens
Natural substrates and products: the enzyme expression is transactivated by transcription factors hepatocyte nuclear factors 1alpha and 1beta, HNF-1alpha and HNF-1beta, molecular mechanism and responsible amino acids of HNFs, overview
Activators (+): transcription factors HNF-1alpha and HNF-1beta induce constitutive enzyme expression by direct binding to sites SIF2 and SIF3 of the SI gene promoter
Source tissue: Caco-2 cell; small intestine
Variants: overexpression of transcription factors HNF-1alpha and HNF-1beta mutants HNF-1lphaT539fsdelC and HNF-1betaR177X in Caco-2 cells reduces the sucrase-isomaltase activity
Names used: SI; sucrase-isomaltase

Gu, N.; Adachi, T.; Matsunaga, T.; Tsujimoto, G.; Ishihara, A.; Yasuda, K.; Tsuda, K. HNF-1alpha participates in glucose regulation of sucrase-isomaltase gene expression in epithelial intestinal cells (2007), Biochem. Biophys. Res. Commun., 353, 617-622.
Organisms: Homo sapiens
Substrates and products: isomaltose + H2O -> 2 D-glucose
Activators (+): D-glucose 2 mM
Source tissue: Caco-2 cell; intestinal epithelium
Names used: sucrase-isomaltase

Honma, K.; Mochizuki, K.; Goda, T. Carbohydrate/fat ratio in the diet alters histone acetylation on the sucrase-isomaltase gene and its expression in mouse small intestine (2007), Biochem. Biophys. Res. Commun., 357, 1124-1129.
Organisms: Mus musculus
Substrates and products: isomaltose + H2O -> 2 D-glucose
Source tissue: small intestine
Names used: sucrase-isomaltase

Suzuki, T.; Mochizuki, K.; Goda, T. Histone H3 modifications and Cdx-2 binding to the sucrase-isomaltase (SI) gene is involved in induction of the gene in the transition from the crypt to villus in the small intestine of rats (2008), Biochem. Biophys. Res. Commun., 369, 788-793.
Organisms: Rattus norvegicus
Source tissue: small intestine
Names used: sucrase-isomaltase

Naumoff, D.G. Structure and evolution of the mammalian maltase-glucoamylase and sucrase-isomaltase genes (2007), Mol. Biol., 41, 962-973.
Organisms: Homo sapiens
Protein: SI (P14410)
Substrates and products: isomaltose + H2O -> 2 D-glucose
Source tissue: intestine
Names used: sucrase-isomaltase

Kim, M.I.; Kim, H.S.; Jung, J.; Rhee, S. Crystal structures and mutagenesis of sucrose hydrolase from Xanthomonas axonopodis pv. glycines: insight into the exclusively hydrolytic amylosucrase fold (2008), J. Mol. Biol., 380, 636-647.
Organisms: Xanthomonas axonopodis
Protein: supH (Q6UVM5) (sucrose hydrolase; pv. glycines)
Natural substrates and products: the enzyme is identified as NpAS, i.e. Neisseria polysaccharea amylosucrase, homolog, involved in regulation of the utilization of plant sucrose in phytopathogenic bacteria. But the enzyme is exclusively a hydrolase and not a glucosyltransferase and is termed sucrose hydrolase, SUH, overview
Substrates and products: sucrose + glucan -> ? (SUH active site structure analysis, overview)
KM: 1.3 mM for sucrose (recombinant mutant L414R/G444R); 1.34 mM for sucrose (recombinant mutant G444R); 1.73 mM for sucrose (recombinant mutant G219R/G444R); 2.24 mM for sucrose (recombinant wild-type enzyme); 2.48 mM for sucrose (recombinant mutant G219R); 2.97 mM for sucrose (recombinant mutant L414R); 3.6 mM for sucrose (recombinant mutant G219R/L4141R)
kcat: 12.34 s-1 for sucrose (recombinant mutant G444R); 12.49 s-1 for sucrose (recombinant mutant L414R/G444R); 12.77 s-1 for sucrose (recombinant mutant G219R/G444R); 60.64 s-1 for sucrose (recombinant mutant G219R/L4141R); 66.45 s-1 for sucrose (recombinant wild-type enzyme); 78.01 s-1 for sucrose (recombinant mutant L414R); 107 s-1 for sucrose (recombinant mutant G219R)
Variants: E322Q (site-directed mutagenesis, a catalytically inactive Xag SUH mutant); G219R (site-directed mutagenesis, the mutant shows increased catalytic activity compared to the wild-type enzyme); G219R/G444R (site-directed mutagenesis, the mutant shows reduced catalytic activity compared to the wild-type enzyme); G219R/L414R (site-directed mutagenesis, the mutant shows reduced catalytic activity compared to the wild-type enzyme); G444R (site-directed mutagenesis, the mutant shows reduced catalytic activity compared to the wild-type enzyme); L414R (site-directed mutagenesis, the mutant shows slightly reduced catalytic activity compared to the wild-type enzyme); L414R/G444R (site-directed mutagenesis, the mutant shows reduced catalytic activity compared to the wild-type enzyme); conformational changes in the SUH active site du to mutational alterations, overview
Crystal structure: purified mutant E322Q in complex with Tris or sucrose, E322Q SUH is crystallized by hanging-drop vapor-diffusion method at 22°C in a crystallization buffer consisting of 0.1 M HEPES, pH 6.5, 0.2 M calcium acetate, 16% PEG 3000, and 5 mM DTT, with 0.1 M caesium chloride, and crystallization of SeMet SUH sitting-drop method at 22°C in a crystallization buffer consisting of 0.1 M HEPES, pH 6.5, 0.2 M calcium acetate, 16% PEG 3000, and 5 mM DTT, with 0.1 M guanidine chloride, X-ray diffraction structure determination and analysis at 1.8 A resolution
Cloning: expression of wild-type and mutant enzymes in Escherichia coli strain BL21(DE3)
Names used: sucrose hydrolase; SUH

Kim, K.Y.; Nam, K.A.; Kurihara, H.; Kim, S.M. Potent alpha-glucosidase inhibitors purified from the red alga Grateloupia elliptica (2008), Phytochemistry, 69, 2820-2825.
Organisms: Rattus norvegicus
Substrates and products: sucrose + H2O -> alpha-D-glucose + D-fructose
Inhibitors (-): 2,4,6-tribromophenol (purified from the red alga Grateloupia elliptica); 2,4-Dibromophenol (purified from the red alga Grateloupia elliptica); acarbose; compounds with alpha-glucosidase inhibitory activity are preliminarily screened and purified from ten different seaweeds (two green, four brown, and four red). The alpha-glucosidase inhibitory activity of the MeOH H2O (4:1, v/v) extract of Polyopes lancifolia at 5 mg/ml is highest at 52.2%, followed by Grateloupia elliptica (42.0%), Sargassum thunbergii (24.3%), and Grateloupia. lanceolata (22.0%) in decreasing order; voglibose
IC50: 0.00002 mM for acarbose; 0.00006 mM for voglibose; 0.0036 mM for 2,4-Dibromophenol; 0.0042 mM for 2,4,6-tribromophenol
Application: medicine (one therapeutic approach for decreasing postprandial hyperglycemia is to retard absorption of glucose by inhibition of alpha-glucosidase. Bromophenols of Grateloupia elliptica have potential as natural nutraceuticals to prevent diabetes mellitus because of their high a-glucosidase inhibitory activity)
Names used: intestinal sucrase

Alfalah, M.; Keiser, M.; Leeb, T.; Zimmer, K.P.; Naim, H.Y. Compound heterozygous mutations affect protein folding and function in patients with congenital sucrase-isomaltase deficiency (2009), Gastroenterology, 136, 883-892.
Organisms: Homo sapiens
Protein: bifunctional sucrase-isomaltase from patients with congenital sucrase-isomaltase deficiency
Variants: C1229Y (heterozygous mutation within the sucrose domain, found in patients with congenital sucrase-isomaltase deficiency. Recombinant mutant protein is transported only to the Golgi apparatus. Isomaltase activity is not affected by the mutation); F1745C (heterozygous mutation within the sucrose domain, found in patients with congenital sucrase-isomaltase deficiency. Recombinant mutant protein is misfolded and can not exit the endoplasmic reticulum. Isomaltase activity is not affected by the mutation); G1073D (heterozygous mutation found in patients with congenital sucrase-isomaltase deficiency. Recombinant mutant protein is misfolded and can not exit the endoplasmic reticulum); V577G (heterozygous mutation found in patients with congenital sucrase-isomaltase deficiency. Recombinant mutant protein is misfolded and can not exit the endoplasmic reticulum)

Wetzel, G.; Heine, M.; Rohwedder, A.; Naim, H.Y. Impact of glycosylation and detergent-resistant membranes on the function of intestinal sucrase-isomaltase (2009), Biol. Chem., 390, 545-549.
Organisms: Homo sapiens
Localisation: brush border membrane the enzyme is sorted with high fidelity to the apical membrane via O-linked glycans that mediate its association with lipid rafts or detergent-resistant membranes
Source tissue: Caco-2 cell; intestine
Post-translational modification: glycoprotein the enzyme is highly glycosylated, glycosylation is inhibited by benzyl-GalNAc. Modulation of the glycosylation pattern of the enzyme with benzyl-2-acetamido-2-deoxy-alpha-D-galactopyranoside and deoxymannojirimycin, overview. N- and O-glycosylation and detergent-resistant membranes are implicated in the regulation of the function of the enzyme in intestinal Caco-2 cells
Temperature optimum: 37 assay at
Names used: sucrase-isomaltase

Sim, L.; Willemsma, C.; Mohan, S.; Naim, H.Y.; Pinto, B.M.; Rose, D.R. Structural basis for substrate selectivity in human maltase-glucoamylase and sucrase-isomaltase N-terminal domains (2010), J. Biol. Chem., 285, 17763-17770.
Organisms: Homo sapiens
Protein: SI (P14410) (cf. EC 3.2.1.10)
Natural substrates and products: hydrolyze the mixture of linear alpha-1,4- and branched alpha-1,6-oligosaccharide substrates that typically make up terminal starch digestion products; sucrose + H2O -> alpha-D-glucose + D-fructose
Substrates and products: 4-nitrophenyl-alpha-D-glucoside + H2O -> 4-nitrophenol + alpha-D-glucose; isomaltose + H2O -> 2 alpha-D-glucose; maltose + H2O -> alpha-D-glucose + D-glucose; human maltase-glucoamylase and sucrase-isomaltase are composed of duplicated catalytic domains, N- and C-terminal, which display overlapping substrate specificities. The N-terminal catalytic domain of human MGAM has a preference for short linear alpha-1,4-oligosaccharides, whereas N-terminal SI has a broader specificity for both alpha-1,4- and alpha-1,6-oligosaccharides
Inhibitors (-): acarbose (binding structure,overview); kotalanol (binding structure, strong structural conservation of -1 subsite residues, overview)
Ki: 0.0006 mM for kotalanol (pH 6.5, 37°C); 0.014 mM for acarbose (pH 6.5, 37°C)
KM: 1.3 mM for 4-nitrophenyl-alpha-D-glucoside (pH 6.5, 37°C); 7.1 mM for maltose (pH 6.5, 37°C); 11.1 mM for isomaltose (pH 6.5, 37°C)
kcat: 17 s-1 for 4-nitrophenyl-alpha-D-glucoside (pH 6.5, 37°C); 97 s-1 for isomaltose (pH 6.5, 37°C); 137 s-1 for maltose (pH 6.5, 37°C)
Localisation: brush border membrane
Source tissue: small intestine
Subunits: human maltase-glucoamylase and sucrase-isomaltase are composed of duplicated catalytic domains, N- and C-terminal, which display overlapping substrate specificities
pH optimum: 6.5 (assay at)
Temperature optimum: 37 °C (assay at)
Crystal structure: free enzyme and enzyme in complex with the inhibitor kotalanol, hanging drop vapor diffusion method, 0.001 ml of reservoir solution containing 0.5 M NaCl, 0.1 M bis tris propane, pH 7.0, and 18% PEG 4000, is equilibrated over 0.0015 ml of protein solution and 0.003 ml of reservoir solution, containing 0.1 M MgCl2, 0.1 M bis tris propane, pH 7.0, 15% PEG 4000, X-ray diffraction structure determination and analysis at 3.2 and 2.15 A resolution, respectively, molecular replacement
Names used: sucrase-isomaltase

Champion, E.; Remaud-Simeon, M.; Skov, L.K.; Kastrup, J.S.; Gajhede, M.; Mirza, O. The apo structure of sucrose hydrolase from Xanthomonas campestris pv. campestris shows an open active-site groove (2009), Acta Crystallogr. Sect. D, 65, 1309-1314.
Organisms: Xanthomonas campestris pv. campestris
Natural substrates and products: sucrose + H2O -> alpha-D-glucose + D-fructose
Substrates and products: sucrose + H2O -> alpha-D-glucose + D-fructose (substrate binding site and structure, overview)
KM: 0.0607 mM for sucrose
kcat: 21.7 s-1 for sucrose
Subunits: residues Arg516 and Asp138 are not engaged in salt-bridge formation in the resting enzyme from Xanthomonas campestris pv. campestris in contrast to the enzyme from Xanthomonas axonopodis pv. glycines. In the absence of the salt bridge an opening is created which gives access to subsite 1 from the nonreducing end
pH range: 4.8-8.6
Crystal structure: purified enzyme in the resting state with an empty active site, X-ray diffraction structure determination and analysis at 1.9 A resolution
Names used: the enzyme belongs to the subfamily 4 of the glycoside hydrolase family 13, GH-13; sucrose hydrolase

Gupta, S.; Mahmood, S.; Khan, R.H.; Mahmood, A. Inhibition of brush border sucrase by polyphenols in mouse intestine (2010), Biosci. Rep., 30, 111-117.
Organisms: Mus musculus
Natural substrates and products: sucrose + H2O -> alpha-D-glucose + D-fructose
Inhibitors (-): gallic acid (inhibition of brush border sucrase by polyphenols in mouse intestine. Inhibition by gallic acid is a pure V effect at pH 5.0, which changes to mixed type at pH 7.2, and pure K effect at pH 8.5); inhibition of mice sucrase by polyphenols is pH-dependent, and is associated with conformational modifications of the enzyme. At pH 4.8, the polyphenols inhibit sucrase activity by 85-96%, which is reduced to 51 and 64%, respectively, at pH 7.2. However, at pH 8.5, 60 and 76% inhibition of enzyme activity; Tannic acid (inhibition of brush border sucrase by polyphenols in mouse intestine. Sucrase inhibition by tannic acid is a pure K effect at acidic pH and uncompetitive type in the alkaline pH range)
KM: Km values in presence of inhibitors, at pH 7.2, both gallic acid and tannic acid show mixed-type enzyme inhibition, Km is enhanced by 77-114% and Vmax by 55-60%, overview; 96.7 mM for sucrose (pH 8.5); 130 mM for sucrose (pH 5.0); 138 mM for sucrose (pH 7.2)
Localisation: brush border
Source tissue: intestine
Subunits: x * 210000, about
Molecular weight: 210000 Da (x * 210000, about)
pH optimum: 7.2 (assay at)
Purification: native enzyme from brush border 155fold by isolation from the microvillus membranes by papain, gel filtration and anion exchange chromatography

Minai-Tehrani, D.; Fooladi, N.; Minoui, S.; Sobhani-Damavandifar, Z.; Aavani, T.; Heydarzadeh, S.; Attar, F.; Ghaffari, M.; Nazem, H. Structural changes and inhibition of sucrase after binding of scopolamine (2010), Eur. J. Pharmacol., 635, 23-26.
Organisms: Homo sapiens, Saccharomyces cerevisiae
Natural substrates and products: sucrose + H2O -> alpha-D-glucose + D-fructose [Homo sapiens]
Substrates and products: sucrose + H2O -> alpha-D-glucose + D-fructose [Saccharomyces cerevisiae]; sucrose + H2O -> alpha-D-glucose + D-fructose (the absolute enzyme exhibits a flat negative trough, indicating the presence of alpha-helices and beta-sheet structures in the enzyme) [Homo sapiens]
Inhibitors (-): ranitidine (noncompetitive. Ranitidine can bind to both free enzyme and enzyme-substrate complex, which is accompanied by reduction of emission intensity and red shift of fluorescence spectra) [Saccharomyces cerevisiae]; Scopolamine (i.e. hyoscine, is commonly used as an anticholinergic drug to relieve nausea, vomiting and dizziness of amotion sickness as well as recovery from anesthesia and surgery. It shows non-competitive inhibition at different concentrations of 0.6-3.6 mM) [Homo sapiens]; Scopolamine [Saccharomyces cerevisiae]
Ki: 0.6 mM for Scopolamine (pH 8.0, 37°C) [Homo sapiens]; 2.3 mM for ranitidine (pH 7.0, temperature not specified in the publication) [Saccharomyces cerevisiae]
IC50: 2.2 mM for ranitidine (pH 7.0, temperature not specified in the publication) [Saccharomyces cerevisiae]
KM: Michaelis-Menten kinetics, overview [Homo sapiens]; 11.5 mM for sucrose (pH 7.0, temperature not specified in the publication) [Saccharomyces cerevisiae]
Source tissue: commercial preparation [Saccharomyces cerevisiae]
pH optimum: 7 [Homo sapiens]
pH range: 7-8 (assay at, 20% less activity at pH 8.0 compared to pH 7.0) [Homo sapiens]
Temperature optimum: 37 °C (assay at) [Homo sapiens]

Singh, A.; Mandal, D. A novel sucrose/H+ symport system and an intracellular sucrase in Leishmania donovani (2011), Int. J. Parasitol., 41, 817-826.
Organisms: Leishmania donovani, Leishmania donovani MHOM/IN/1978/UR6
Function: physiological function (promastigotes take up sucrose via a H+-sucrose symport system and, on entering the cell, the sucrose is hydrolysed to its component monosaccharides by intracellular sucrase) [Leishmania donovani]
Localisation: intracellular (Intracellular sucrase activity, remaining more or less constant around 75 nmoles/200000000cells for up to 3 h) [Leishmania donovani]
Source tissue: promastigote (presence of a stable intracellular pool of the sucrose splitting enzyme, sucrase, in promastigote stage parasites) [Leishmania donovani]

Lee, S.H.; Yu, S.Y.; Nakayama, J.; Khoo, K.H.; Stone, E.L.; Fukuda, M.N.; Marth, J.D.; Fukuda, M. Core2 O-glycan structure is essential for the cell surface expression of sucrase isomaltase and dipeptidyl peptidase-IV during intestinal cell differentiation (2010), J. Biol. Chem., 285, 37683-37692.
Organisms: Homo sapiens, Mus musculus
Function: physiological function (core2 1,6-N-acetylglucosaminyltransferase-2 knockdown significantly reduces cell surface expression of sucrase isomaltase and dipeptidyl peptidase-IV in Caco-2 cells. Overexpression of the core3 structure in HT-29 cells attenuates cell surface expression of both enzymes) [Homo sapiens]; physiological function (the fully glycosylated mature form of sucrase isomaltase is decreased in core2 1,6-N-acetylglucosaminyltransferase-2 knock-out mice but not in core2 N-acetylglucosaminyltransferase-3 nulls. Expression of sucrase isomaltase and dipeptidyl peptidase-IV is dramatically reduced in core2 1,6-N-acetylglucosaminyltransferase-1-3 triple knock-out mice. Goblet cells in the upper part of the crypt show impaired maturation in the core2 O-glycan-deficient mice) [Mus musculus]
Source tissue: Caco-2 cell [Homo sapiens]; HT-29 cell [Homo sapiens]
Names used: sucrase isomaltase [Mus musculus, Homo sapiens]

Comfort, D.A.; Chou, C.J.; Conners, S.B.; VanFossen, A.L.; Kelly, R.M. Functional-genomics-based identification and characterization of open reading frames encoding alpha-glucoside-processing enzymes in the hyperthermophilic archaeon Pyrococcus furiosus (2008), Appl. Environ. Microbiol., 74, 1281-1283.
Organisms: Pyrococcus furiosus
Protein: PF0132 (Q8U4F6)
Natural substrates and products: pullulan is likely degraded extracellularly by an amylopullulanase and further hydrolyzed by the PF0132 protein after intracellular transport
Substrates and products: 4-nitrophenyl alpha-D-glucopyranoside + H2O -> 4-nitrophenol + alpha-D-glucopyranose; isomaltose + H2O -> ?; maltose + H2O -> ? (comparable catalytic efficiencies for panose and maltose); panose + H2O -> ? (comparable catalytic efficiencies for panose and maltose)
KM: 0.051 mM for 4-nitrophenyl alpha-D-glucopyranoside (90°C, pH not specified in the publication); 3.2 mM for panose (90°C, pH not specified in the publication); 5 mM for isomaltose (90°C, pH not specified in the publication); 7.1 mM for maltose (90°C, pH not specified in the publication)
kcat: 21.9 s-1 for 4-nitrophenyl alpha-D-glucopyranoside (90°C, pH not specified in the publication); 58.8 s-1 for isomaltose (90°C, pH not specified in the publication); 278 s-1 for panose (90°C, pH not specified in the publication); 1600 s-1 for maltose (90°C, pH not specified in the publication)
kcat/KM: 11.8 mM-1 s-1 for isomaltose (90°C, pH not specified in the publication); 85.6 mM-1 s-1 for panose (90°C, pH not specified in the publication); 225 mM-1 s-1 for maltose (90°C, pH not specified in the publication); 429 mM-1 s-1 for 4-nitrophenyl alpha-D-glucopyranoside (90°C, pH not specified in the publication)
Function: physiological function (involved in processing alpha-1,6-glucans. Pullulan is likely degraded extracellularly by an amylopullulanase and further hydrolyzed by the PF0132 protein after intracellular transport)
Purification: native enzyme
Names used: isomaltase; PF0132

Henstroem, M.; Diekmann, L.; Bonfiglio, F.; Hadizadeh, F.; Kuech, E.M.; von Koeckritz-Blickwede, M.; Thingholm, L.B.; Zheng, T.; Assadi, G.; Dierks, C.; Heine, M.; Philipp, U.; Distl, O.; Money, M.E.; Belheouane, M.; Heinsen, F.A.; Rafter, J.; Nardone, G.; Cuomo, R.; Usai-Satta, P.; Galeazzi, F.; Ne, N.e.r. Functional variants in the sucrase-isomaltase gene associate with increased risk of irritable bowel syndrome (2018), Gut, 67, 263-270 .
Organisms: Homo sapiens
Protein: SI (P14410)
Function: malfunction (congenital sucrase-isomaltase deficiency is a rare genetic form of disaccharide malabsorption characterised by diarrhoea, abdominal pain and bloating, which are features common to irritable bowel syndrome. Sucrase-isomaltase gene variants are tested for their potential relevance in irritable bowel syndrome. Sucrase-isomaltase gene variants coding for disaccharidases with defective or reduced enzymatic activity predispose to irritable bowel syndrome)
Variants: V15F (35% reduced enzymatic activity in vitro compared with wild-type enzyme. The mutation is detected in 6/7 sequenced familial cases of congenital sucrase-isomaltase deficiency)
Names used: sucrase-isomaltase

Simsek, M.; Quezada-Calvillo, R.; Ferruzzi, M.G.; Nichols, B.L.; Hamaker, B.R. Dietary phenolic compounds selectively inhibit the individual subunits of maltase-glucoamylase and sucrase-isomaltase with the potential of modulating glucose release (2015), J. Agric. Food Chem., 63, 3873-3879 .
Organisms: Homo sapiens, Mus musculus
Protein: SI (P14410) [Homo sapiens]; Sis (B5THE3) [Mus musculus]
Substrates and products: maltose + H2O -> alpha-D-glucose + D-glucose [Homo sapiens, Mus musculus]
Inhibitors (-): (+)-catechin (noncompetitive) [Homo sapiens, Mus musculus]; (-)-epigallocatechin gallate (noncompetitive) [Homo sapiens, Mus musculus]; caffeic acid (noncompetitive) [Homo sapiens, Mus musculus]; chlorogenic acid (noncompetitive) [Homo sapiens, Mus musculus]; gallic acid (noncompetitive) [Homo sapiens, Mus musculus]
Cloning: expression in Drosophila S2 cells [Homo sapiens, Mus musculus]; recombinant expression in a baculovirus-Sf9 insect cell system [Homo sapiens, Mus musculus]
Names used: sucrase-isomaltase [Homo sapiens, Mus musculus]

Gericke, B.; Schecker, N.; Amiri, M.; Naim, H.Y. Structure-function analysis of human sucrase-isomaltase identifies key residues required for catalytic activity (2017), J. Biol. Chem., 292, 11070-11078 .
Organisms: Homo sapiens
Protein: SI (P14410)
Natural substrates and products: sucrose + H2O -> D-glucose + D-fructose
Substrates and products: isomaltulose + H2O -> alpha-D-glucose + D-fructose; maltose + H2O -> alpha-D-glucose + D-glucose; the enzyme performs hydrolysis of sucrose and maltose by an alpha-D-glucosidase-type action (EC 3.2.1.48), and hydrolysis of (1->6)-alpha-D-glucosidic linkages in some oligosaccharides produced from starch and glycogen by alpha-amylase, and in isomaltose (EC 3.2.1.10), reaction mechanism; sucrose + H2O -> alpha-D-glucose + D-fructose
Inhibitors (-): D-glucose (22% inhibition at 0.7 mM, glucose product inhibition regulates the activities of both enzyme SI subunits)
KM: Michaelis-Menten kinetics; 1.55 mM for maltose (pH 6.2, 37°C, wild-type enzyme); 3.45 mM for maltose (pH 6.2, 37°C, mutant enzyme D604Y); 4.26 mM for maltose (pH 6.2, 37°C, mutant enzyme D1500Y); 15.6 mM for sucrose (recombinant wild-type enzyme, pH 6.2, 37°C); 19.6 mM for sucrose (recombinant wild-type enzyme, pH 6.2, 37°C, in presence of 0.7 mM glucose)
Function: evolution (the enzyme belongs to the glycoside hydrolase family 31 (GH31). All GH31 enzymes share a consensus sequence harboring an aspartic acid residue as a catalytic nucleophile); malfunction (reduced or absent enzymatic levels of sucrase-isomaltase (SI) can lead to carbohydrate malabsorption with gastrointestinal symptoms, such as osmotic diarrhea, bloating, flatulence, and vomiting. SI deficiencies can occur primarily as a consequence of mutations in the coding region of the SI gene, referred to as congenital sucrase-isomaltase deficiency (CSID). Deleterious mutations are associated with alterations in the intracellular trafficking, functional deficits, and missorting of SI. Secondary SI deficiencies, on the other hand, arise collaterally to other organ pathologies in the intestine, in which the integrity and/or the normal physiology of the intestinal epithelium is severely affected, for example in intestinal ulcers or infections and inflammatory bowel disease. Inactivation of one subunit of SI by mutagenesis is not paralleled by loss or reduction in the functional capacity of the other); metabolism (sucrase-isomaltase (SI) catalyzes the final step of carbohydrate digestion by breaking disaccharides and oligosaccharides to absorbable monosaccharides); enzyme structure-function analysis, overview; physiological function (sucrase-isomaltase (SI, EC 3.2.1.48 and 3.2.1.10) is an intestinal membrane-associated alpha-glucosidase that breaks down di- and oligosaccharides to absorbable monosaccharides. The enzyme has two homologous functional subunits (sucrase and isomaltase) that both belong to the glycoside hydrolase family 31 (GH31) and differ in substrate specificity. Glucose product inhibition regulates the activities of both SI subunits)
Localisation: brush border membrane; membrane; membrane (membrane-associated)
Source tissue: intestine; small intestine
Variants: D1394E (about 95% decrease in hydrolysis of sucrose, about 50% decrease in hydrolysis of maltose, about 20% decrease in hydrolysis of isomaltulose); D1394E (site-directed mutagenesis of a catalytic residue, the mutant shows reduced maltase activity compared to wild-type); D1500E (site-directed mutagenesis of a catalytic residue, the mutant shows reduced maltase activity compared to wild-type); D1500N (about 95% decrease in hydrolysis of sucrose, about 40% decrease in hydrolysis of maltose, about 5% decrease in hydrolysis of isomaltulose); D1500N (about 95% decrease in hydrolysis of sucrose, about 45% decrease in hydrolysis of maltose, about 10% increase in hydrolysis of isomaltulose); D1500N (site-directed mutagenesis of a catalytic residue, the mutant shows reduced maltase activity compared to wild-type); D1500S (site-directed mutagenesis of a catalytic residue, the mutant shows reduced maltase activity compared to wild-type); D1500Y (about 95% decrease in hydrolysis of sucrose, about 35% decrease in hydrolysis of maltose, about 10% increase in hydrolysis of isomaltulose); D1500Y (site-directed mutagenesis of a catalytic residue, the mutant shows reduced maltase activity compared to wild-type); D1700S (about 95% decrease in hydrolysis of sucrose, about 40% decrease in hydrolysis of maltose, about 30% increase in hydrolysis of isomaltulose); D505E (about 5% increase in hydrolysis of sucrose, about 30% decrease in hydrolysis of maltose, about 95% decrease in hydrolysis of isomaltulose); D505E (site-directed mutagenesis of a catalytic residue, the mutant shows reduced maltase activity compared to wild-type); D604E (site-directed mutagenesis of a catalytic residue, the mutant shows reduced maltase activity compared to wild-type); D604N (about 10% increase in hydrolysis of sucrose, about 25% decrease in hydrolysis of maltose, about 95% decrease in hydrolysis of isomaltulose); D604N (site-directed mutagenesis of a catalytic residue, the mutant shows reduced maltase activity compared to wild-type); D604S (about 10% decrease in hydrolysis of sucrose, about 10% decrease in hydrolysis of maltose, about 95% decrease in hydrolysis of isomaltulose); D604S (site-directed mutagenesis of a catalytic residue, the mutant shows reduced maltase activity compared to wild-type); D604Y (about 20% decrease in hydrolysis of sucrose, about 30% decrease in hydrolysis of maltose, about 90% decrease in hydrolysis of isomaltulose); D604Y (about 5% increase in hydrolysis of sucrose, about 20% decrease in hydrolysis of maltose, about 95% decrease in hydrolysis of isomaltulose); D604Y (site-directed mutagenesis of a catalytic residue, the mutant shows reduced maltase activity compared to wild-type); investigation of the implication of the motif HWLGDN in the functional capacities of isomaltase and sucrase with particular emphasis on the two aspartic acid residues predicted to participate in the alpha-glucosidase activity as proton donors. The study utilizes site-directed mutagenesis of the individual aspartate residues. The generated mutants provide a model to study enzymatic characteristics of isomaltase and sucrase without the functional overlapping of the other subunit; mutagenesis of the proton donor residues and the nucleophilic catalyst residues in each SI subunit of the enzyme. All of the mutants reveal expression levels and maturation rates comparable with those of the wild-type species and the corresponding nonmutated subunits are functionally active. Inactivation of one subunit of SI by mutagenesis is not paralleled by loss or reduction in the functional capacity of the other
pH optimum: 6.2 (assay at)
Temperature optimum: 37 °C (assay at)
Cloning: expression of enzyme variants in COS-1 cells; gene SI, sequence comparisons, recominant expression of wild-type and mutant enzymes in COS-1 cells
Names used: sucrase-isomaltase